Pathway figure: Tamoxifen pathway and possible mechanisms of endocrine resistance in breast cancer cells
Paper: The Role of MicroRNAs as Predictors of Response to Tamoxifen Treatment in Breast Cancer Patients. Nina G. Egeland, et al. Int J Mol Sci. 2015 Oct;16(10):24243-24275. PMC4632748, Figure 3
Text mining of the figure suggests these Homo sapiens genes: EGFR, SRC, PELP1

Caption: The tamoxifen pathway and possible mechanisms of endocrine resistance in breast cancer cells. Prior to entering the breast cancer cell, tamoxifen (T) is metabolized in the liver into the two active metabolites, endoxifen and 4-hydroxytamoxifen (4-OHT). When these metabolites enter the cell (blue background) they can bind to estrogen receptors (ERs), thereby blocking the binding of estrogen. ERs bound to tamoxifen then dimerize, enter the nucleus and bind to estrogen response element (ERE). However, the necessary coactivators will not be recruited by the ER–tamoxifen complex. Only corepressors are recruited, therefore gene transcription is not activated. In tamoxifen resistance, this blocking is compromised due to several possible mechanisms: e.g., changes in activity of the metabolizing enzymes of tamoxifen, loss or modification of ER expression, alternative signaling pathways for proliferation and growth, and alterations in the balance of co-regulatory proteins and altered expression of microRNAs [,]. Black arrow: normal estrogen pathway. Blue arrow: tamoxifen pathway. Crossed arrow: disrupted pathway.
